ModelSEED model template for Gram-negative bacteria, version 7. Each reaction is followed by the functional roles that bring it into a model.

L-Glutamate <=> D-Glutamate (rxn00193; conditional)
  requires: Glutamate racemase (EC 5.1.1.3)
H2O + O2 + D-Glutamate => NH3 + 2-Oxoglutarate + H2O2 (rxn00210; conditional)
L-Glutamine <=> D-Glutamine (rxn00417; conditional)
H2O + D-Glutamine <=> NH3 + D-Glutamate (rxn01153; conditional)
D-Glutamate <=> H2O + 5-Oxo-D-proline (rxn01157; conditional)
ATP + L-Alanine + UDP-MurNAc => ADP + Phosphate + H+ + UDP-N-acetylmuramoyl-L-alanine (rxn02286; conditional)
  requires: UDP-N-acetylmuramate--alanine ligase (EC 6.3.2.8) OR UDP-N-acetylmuramate---L-alanine ligase (EC 6.3.2.8)
ATP + D-Glutamate + UDP-N-acetylmuramoyl-L-alanine => ADP + Phosphate + H+ + UDP-N-acetylmuramoyl-L-alanyl-D-glutamate (rxn02008; conditional)
  requires: UDP-N-acetylmuramoylalanine--D-glutamate ligase (EC 6.3.2.9) OR UDP-N-acetylmuramoyl-L-alanine---D-glutamate ligase (EC 6.3.2.9)

Name of this pathway: D-Glutamine and D-glutamate metabolism